# Ptafr, platelet-activating factor receptor (Mus musculus)

Lipid-related gene in the LIPID MAPS Proteome Database (LMP000758). Gene ID 19204. UniProt Q62035.

Synonyms: PAFR
Alternate names: platelet-activating factor receptor; PAF-R; PAF receptor
Map Location: 4 D2.2 4 65.56 cM
Function: Receptor for platelet activating factor, a chemotactic phospholipid mediator that possesses potent inflammatory, smooth- muscle contractile and hypotensive activity. Seems to mediate its action via a G protein that activates a phosphatidylinositol- calcium second messenger system.
Induction: By lipopolysaccharide (LPS). {ECO:0000269 PubMed:8670084}.
Similarity: Belongs to the G-protein coupled receptor 1 family. {ECO:0000255 PROSITE-ProRule:PRU00521}.
Subcellular Location: Cell membrane; Multi-pass membrane protein.
Subunit: Interacts with ARRB1. {ECO:0000250}.
Tissue Specificity: Found in a range of organs. Expressed most strongly in spleen, followed by skeletal muscle, lung and small intestine. Expressed at moderate levels in the heart. Expressed at relatively low levels in the brain, liver and kidney. {ECO:0000269 PubMed:8670084}.
KEGG pathways: Calcium signaling pathway; Staphylococcus aureus infection
GO function: lipopolysaccharide binding (IMP); lipopolysaccharide receptor activity (IMP); phospholipid binding (IEA); platelet activating factor receptor activity (IEA)
GO process: chemotaxis (IEA); cytokine production (IMP); inflammatory response (IMP); inositol trisphosphate biosynthetic process (IMP); lipopolysaccharide-mediated signaling pathway (IMP); phosphatidylinositol-mediated signaling (IEA); response to lipopolysaccharide (IMP)
GO component: integral component of membrane (IEA); plasma membrane (IEA)
Domains: G protein-coupled receptor, rhodopsin-like; GPCR, rhodopsin-like, 7TM; Platelet-activating factor receptor